# Gamma-aminobutyric acid receptor subunit beta-1 (gene GABRB1, UniProt P18505, HMDBP08204, locus 4p12); also called GABA(A) receptor subunit beta-1

Organism: Homo sapiens
Location: Cell membrane; Multi-pass membrane protein; Multi-pass membrane protein; Cell junction; synapse; postsynaptic cell membrane
General function: Involved in ion transport
Specific function: GABA, the major inhibitory neurotransmitter in the vertebrate brain, mediates neuronal inhibition by binding to the GABA/benzodiazepine receptor and opening an integral chloride channel
Domains: Neur_chan_LBD (PF02931), Neur_chan_memb (PF02932)

## Associated metabolites
Chloride ion; gamma-Aminobutyric acid; Lorazepam (PMID 20138190, 11752090, 18384456); Ethchlorvynol (PMID 17139284, 17016423); Temazepam (PMID 18384456, 20138190); Clobazam (PMID 11752090, 18384456); Alpha-hydroxyalprazolam (PMID 18384456); Lindane (PMID 17139284, 17016423, 7885191, 12645305, 9530529, 7566682, 14635176, 8841090, 10592235, 12614680, 20600211); Chlordiazepoxide (PMID 11752090, 18384456); Adinazolam (PMID 6320036, 6148400); Clorazepate (PMID 11752090, 18384456); Midazolam (PMID 11752090, 18384456); Flurazepam (PMID 11752090, 18384456); Halazepam (PMID 6738302, 2867566); Oxazepam (PMID 11752090, 18384456); Triazolam (PMID 11752090, 18384456); Clonazepam (PMID 11752090, 18384456); Estazolam (PMID 639854, 2889803); 4-Hydroxybutyric acid (PMID 15745703); Bromazepam (PMID 18384456); Clotiazepam (PMID 18855614); Fludiazepam (PMID 2857046); Ketazolam (PMID 11752090, 18384456, 15009644, 2874815); Prazepam (PMID 7773620); Quazepam (PMID 3017690, 2892106); Cinolazepam (PMID 7849137); Nitrazepam (PMID 11752090, 18384456); Ethanol (PMID 17591544, 12921221)

## Gene Ontology
Component: cell part; postsynaptic membrane; membrane; membrane part; intrinsic to membrane; integral to membrane
Function: molecular transducer activity; gaba-a receptor activity; gaba receptor activity; extracellular ligand-gated ion channel activity; ligand-gated ion channel activity; ion channel activity; ion transmembrane transporter activity; substrate-specific transmembrane transporter activity; transmembrane transporter activity; transmembrane receptor activity; receptor activity; transporter activity; signal transducer activity
Process: ion transport; transport; establishment of localization

## References
PMID 14702039, PMID 15489334, PMID 17924679, PMID 2465923, PMID 1655634, PMID 2160058, PMID 8178835